O(2)-(2,4-dinitrophenyl) 1-((4-ethoxycarbonyl)piperazin-1-yl)diazen-1-ium-1,2-diolate
Homo sapiens, Comparative Toxicogenomics Database, MeSH C474958

O(2)-(2,4-dinitrophenyl) 1-((4-ethoxycarbonyl)piperazin-1-yl)diazen-1-ium-1,2-diolate results in increased phosphorylation of protein:
- ATF2, ELK1, MAPK1, MAPK3, MAPK8 (PMID 14566972)
- JUN, MAP2K4 (PMID 22003962)

O(2)-(2,4-dinitrophenyl) 1-((4-ethoxycarbonyl)piperazin-1-yl)diazen-1-ium-1,2-diolate results in decreased expression of protein:
- BIRC5, CCND1, MYC, SNAI1, SNAI2, VIM (PMID 35985571)

O(2)-(2,4-dinitrophenyl) 1-((4-ethoxycarbonyl)piperazin-1-yl)diazen-1-ium-1,2-diolate results in increased expression of protein:
- ATF3 (PMID 22003962)
- CDH1 (PMID 35985571)
- FOS (PMID 14566972)

O(2)-(2,4-dinitrophenyl) 1-((4-ethoxycarbonyl)piperazin-1-yl)diazen-1-ium-1,2-diolate analog results in increased cleavage of protein:
- CASP3, CASP7, PARP1 (PMID 22003962)

O(2)-(2,4-dinitrophenyl) 1-((4-ethoxycarbonyl)piperazin-1-yl)diazen-1-ium-1,2-diolate results in increased cleavage of protein:
- CASP3, CASP7, PARP1 (PMID 20962031)

O(2)-(2,4-dinitrophenyl) 1-((4-ethoxycarbonyl)piperazin-1-yl)diazen-1-ium-1,2-diolate affects the localization of protein:
- BAX (PMID 20962031)
- CTNNB1 (PMID 35985571)

O(2)-(2,4-dinitrophenyl) 1-((4-ethoxycarbonyl)piperazin-1-yl)diazen-1-ium-1,2-diolate affects the cleavage of protein:
- CASP7, PARP1 (PMID 20962031)

O(2)-(2,4-dinitrophenyl) 1-((4-ethoxycarbonyl)piperazin-1-yl)diazen-1-ium-1,2-diolate analog results in increased expression of protein:
- ATF3 (PMID 22003962)

O(2)-(2,4-dinitrophenyl) 1-((4-ethoxycarbonyl)piperazin-1-yl)diazen-1-ium-1,2-diolate results in increased expression of mRNA:
- ATF3 (PMID 22003962)

O(2)-(2,4-dinitrophenyl) 1-((4-ethoxycarbonyl)piperazin-1-yl)diazen-1-ium-1,2-diolate results in increased activity of protein:
- CASP3 (PMID 21849924)

O(2)-(2,4-dinitrophenyl) 1-((4-ethoxycarbonyl)piperazin-1-yl)diazen-1-ium-1,2-diolate results in decreased phosphorylation of protein:
- GSK3B (PMID 35985571)

O(2)-(2,4-dinitrophenyl) 1-((4-ethoxycarbonyl)piperazin-1-yl)diazen-1-ium-1,2-diolate results in increased metabolism of protein:
- SOD2 (PMID 20962031)

Interactions in context:
- pyrazolanthrone inhibits the reaction [O(2)-(2,4-dinitrophenyl) 1-((4-ethoxycarbonyl)piperazin-1-yl)diazen-1-ium-1,2-diolate results in increased phosphorylation of ATF2 protein] (PMID 22003962)
- ATF3 mutant form inhibits the reaction [O(2)-(2,4-dinitrophenyl) 1-((4-ethoxycarbonyl)piperazin-1-yl)diazen-1-ium-1,2-diolate results in increased cleavage of CASP3 protein] (PMID 22003962)
- ATF3 mutant form inhibits the reaction [O(2)-(2,4-dinitrophenyl) 1-((4-ethoxycarbonyl)piperazin-1-yl)diazen-1-ium-1,2-diolate results in increased cleavage of PARP1 protein] (PMID 22003962)
- O(2)-(2,4-dinitrophenyl) 1-((4-ethoxycarbonyl)piperazin-1-yl)diazen-1-ium-1,2-diolate results in increased expression of and results in increased phosphorylation of ATF3 protein (PMID 22003962)
- pyrazolanthrone inhibits the reaction [O(2)-(2,4-dinitrophenyl) 1-((4-ethoxycarbonyl)piperazin-1-yl)diazen-1-ium-1,2-diolate results in increased phosphorylation of ATF3 protein] (PMID 22003962)
- 1,3-dihydroxy-4,4,5,5-tetramethyl-2-(4-carboxyphenyl)tetrahydroimidazole inhibits the reaction [O(2)-(2,4-dinitrophenyl) 1-((4-ethoxycarbonyl)piperazin-1-yl)diazen-1-ium-1,2-diolate results in decreased expression of BIRC5 protein] (PMID 35985571)
- Lithium Chloride inhibits the reaction [O(2)-(2,4-dinitrophenyl) 1-((4-ethoxycarbonyl)piperazin-1-yl)diazen-1-ium-1,2-diolate results in decreased expression of BIRC5 protein] (PMID 35985571)
- [O(2)-(2,4-dinitrophenyl) 1-((4-ethoxycarbonyl)piperazin-1-yl)diazen-1-ium-1,2-diolate co-treated with Buthionine Sulfoximine] results in increased cleavage of CASP3 protein (PMID 20962031)
- Buthionine Sulfoximine promotes the reaction [O(2)-(2,4-dinitrophenyl) 1-((4-ethoxycarbonyl)piperazin-1-yl)diazen-1-ium-1,2-diolate affects the cleavage of CASP7 protein] (PMID 20962031)
- 1,3-dihydroxy-4,4,5,5-tetramethyl-2-(4-carboxyphenyl)tetrahydroimidazole inhibits the reaction [O(2)-(2,4-dinitrophenyl) 1-((4-ethoxycarbonyl)piperazin-1-yl)diazen-1-ium-1,2-diolate results in decreased expression of CCND1 protein] (PMID 35985571)
- Lithium Chloride inhibits the reaction [O(2)-(2,4-dinitrophenyl) 1-((4-ethoxycarbonyl)piperazin-1-yl)diazen-1-ium-1,2-diolate results in decreased expression of CCND1 protein] (PMID 35985571)
- 1,3-dihydroxy-4,4,5,5-tetramethyl-2-(4-carboxyphenyl)tetrahydroimidazole inhibits the reaction [O(2)-(2,4-dinitrophenyl) 1-((4-ethoxycarbonyl)piperazin-1-yl)diazen-1-ium-1,2-diolate results in increased expression of CDH1 protein] (PMID 35985571)
- Lithium Chloride inhibits the reaction [O(2)-(2,4-dinitrophenyl) 1-((4-ethoxycarbonyl)piperazin-1-yl)diazen-1-ium-1,2-diolate results in increased expression of CDH1 protein] (PMID 35985571)
- 1,3-dihydroxy-4,4,5,5-tetramethyl-2-(4-carboxyphenyl)tetrahydroimidazole inhibits the reaction [O(2)-(2,4-dinitrophenyl) 1-((4-ethoxycarbonyl)piperazin-1-yl)diazen-1-ium-1,2-diolate results in decreased expression of and results in increased phosphorylation of CTNNB1 protein] (PMID 35985571)
- Lithium Chloride inhibits the reaction [O(2)-(2,4-dinitrophenyl) 1-((4-ethoxycarbonyl)piperazin-1-yl)diazen-1-ium-1,2-diolate results in decreased expression of and results in increased phosphorylation of CTNNB1 protein] (PMID 35985571)
- O(2)-(2,4-dinitrophenyl) 1-((4-ethoxycarbonyl)piperazin-1-yl)diazen-1-ium-1,2-diolate results in decreased expression of and results in increased phosphorylation of CTNNB1 protein (PMID 35985571)
- 1,3-dihydroxy-4,4,5,5-tetramethyl-2-(4-carboxyphenyl)tetrahydroimidazole inhibits the reaction [O(2)-(2,4-dinitrophenyl) 1-((4-ethoxycarbonyl)piperazin-1-yl)diazen-1-ium-1,2-diolate results in decreased phosphorylation of GSK3B protein] (PMID 35985571)
- Lithium Chloride inhibits the reaction [O(2)-(2,4-dinitrophenyl) 1-((4-ethoxycarbonyl)piperazin-1-yl)diazen-1-ium-1,2-diolate results in decreased phosphorylation of GSK3B protein] (PMID 35985571)
- O(2)-(2,4-dinitrophenyl) 1-((4-ethoxycarbonyl)piperazin-1-yl)diazen-1-ium-1,2-diolate results in increased expression of and results in increased phosphorylation of JUN protein (PMID 14566972)
- pyrazolanthrone inhibits the reaction [O(2)-(2,4-dinitrophenyl) 1-((4-ethoxycarbonyl)piperazin-1-yl)diazen-1-ium-1,2-diolate results in increased phosphorylation of JUN protein] (PMID 22003962)
- [U 0126 results in decreased activity of MAP2K1 protein] which results in decreased susceptibility to O(2)-(2,4-dinitrophenyl) 1-((4-ethoxycarbonyl)piperazin-1-yl)diazen-1-ium-1,2-diolate (PMID 21849924)
- [U 0126 results in decreased activity of MAP2K2 protein] which results in decreased susceptibility to O(2)-(2,4-dinitrophenyl) 1-((4-ethoxycarbonyl)piperazin-1-yl)diazen-1-ium-1,2-diolate (PMID 21849924)
- 2-phenyl-4,4,5,5-tetramethylimidazoline-1-oxyl-3-oxide inhibits the reaction [O(2)-(2,4-dinitrophenyl) 1-((4-ethoxycarbonyl)piperazin-1-yl)diazen-1-ium-1,2-diolate results in increased phosphorylation of MAPK1 protein] (PMID 14566972)
- Glutathione inhibits the reaction [O(2)-(2,4-dinitrophenyl) 1-((4-ethoxycarbonyl)piperazin-1-yl)diazen-1-ium-1,2-diolate results in increased phosphorylation of MAPK1 protein] (PMID 14566972)
- Vitamin B 12 inhibits the reaction [O(2)-(2,4-dinitrophenyl) 1-((4-ethoxycarbonyl)piperazin-1-yl)diazen-1-ium-1,2-diolate results in increased phosphorylation of MAPK1 protein] (PMID 14566972)
- 1,3-dihydroxy-4,4,5,5-tetramethyl-2-(4-carboxyphenyl)tetrahydroimidazole inhibits the reaction [O(2)-(2,4-dinitrophenyl) 1-((4-ethoxycarbonyl)piperazin-1-yl)diazen-1-ium-1,2-diolate results in decreased expression of MYC protein] (PMID 35985571)
- Lithium Chloride inhibits the reaction [O(2)-(2,4-dinitrophenyl) 1-((4-ethoxycarbonyl)piperazin-1-yl)diazen-1-ium-1,2-diolate results in decreased expression of MYC protein] (PMID 35985571)
- OGG1 protein affects the susceptibility to O(2)-(2,4-dinitrophenyl) 1-((4-ethoxycarbonyl)piperazin-1-yl)diazen-1-ium-1,2-diolate (PMID 20962031)
- Buthionine Sulfoximine promotes the reaction [O(2)-(2,4-dinitrophenyl) 1-((4-ethoxycarbonyl)piperazin-1-yl)diazen-1-ium-1,2-diolate affects the cleavage of PARP1 protein] (PMID 20962031)
- PRDX1 protein affects the susceptibility to O(2)-(2,4-dinitrophenyl) 1-((4-ethoxycarbonyl)piperazin-1-yl)diazen-1-ium-1,2-diolate (PMID 20962031)
- 1,3-dihydroxy-4,4,5,5-tetramethyl-2-(4-carboxyphenyl)tetrahydroimidazole inhibits the reaction [O(2)-(2,4-dinitrophenyl) 1-((4-ethoxycarbonyl)piperazin-1-yl)diazen-1-ium-1,2-diolate results in decreased expression of SNAI1 protein] (PMID 35985571)
- Lithium Chloride inhibits the reaction [O(2)-(2,4-dinitrophenyl) 1-((4-ethoxycarbonyl)piperazin-1-yl)diazen-1-ium-1,2-diolate results in decreased expression of SNAI1 protein] (PMID 35985571)
- 1,3-dihydroxy-4,4,5,5-tetramethyl-2-(4-carboxyphenyl)tetrahydroimidazole inhibits the reaction [O(2)-(2,4-dinitrophenyl) 1-((4-ethoxycarbonyl)piperazin-1-yl)diazen-1-ium-1,2-diolate results in decreased expression of SNAI2 protein] (PMID 35985571)
- Lithium Chloride inhibits the reaction [O(2)-(2,4-dinitrophenyl) 1-((4-ethoxycarbonyl)piperazin-1-yl)diazen-1-ium-1,2-diolate results in decreased expression of SNAI2 protein] (PMID 35985571)
- 1,3-dihydroxy-4,4,5,5-tetramethyl-2-(4-carboxyphenyl)tetrahydroimidazole inhibits the reaction [O(2)-(2,4-dinitrophenyl) 1-((4-ethoxycarbonyl)piperazin-1-yl)diazen-1-ium-1,2-diolate results in decreased expression of VIM protein] (PMID 35985571)
- Lithium Chloride inhibits the reaction [O(2)-(2,4-dinitrophenyl) 1-((4-ethoxycarbonyl)piperazin-1-yl)diazen-1-ium-1,2-diolate results in decreased expression of VIM protein] (PMID 35985571)

Effects on cell and tissue processes:
- ATF3 mutant form inhibits the reaction [O(2)-(2,4-dinitrophenyl) 1-((4-ethoxycarbonyl)piperazin-1-yl)diazen-1-ium-1,2-diolate results in increased apoptotic process], in Lung, Cell Line, Tumor (PMID 22003962)
- O(2)-(2,4-dinitrophenyl) 1-((4-ethoxycarbonyl)piperazin-1-yl)diazen-1-ium-1,2-diolate results in increased apoptotic process, in Lung, Cell Line, Tumor (PMID 22003962)
- O(2)-(2,4-dinitrophenyl) 1-((4-ethoxycarbonyl)piperazin-1-yl)diazen-1-ium-1,2-diolate results in increased apoptotic process, in Liver, Cell Line, Tumor (PMID 14566972)
- [O(2)-(2,4-dinitrophenyl) 1-((4-ethoxycarbonyl)piperazin-1-yl)diazen-1-ium-1,2-diolate results in increased apoptotic process] which results in increased DNA catabolic process, endonucleolytic, in Liver, Cell Line, Tumor (PMID 14566972)
- 1,3-dihydroxy-4,4,5,5-tetramethyl-2-(4-carboxyphenyl)tetrahydroimidazole inhibits the reaction [O(2)-(2,4-dinitrophenyl) 1-((4-ethoxycarbonyl)piperazin-1-yl)diazen-1-ium-1,2-diolate results in decreased cell chemotaxis], in Hep G2 Cells (PMID 35985571)
- 1,3-dihydroxy-4,4,5,5-tetramethyl-2-(4-carboxyphenyl)tetrahydroimidazole inhibits the reaction [O(2)-(2,4-dinitrophenyl) 1-((4-ethoxycarbonyl)piperazin-1-yl)diazen-1-ium-1,2-diolate results in decreased cell chemotaxis], in Liver, Cell Line, Tumor (PMID 35985571)
- O(2)-(2,4-dinitrophenyl) 1-((4-ethoxycarbonyl)piperazin-1-yl)diazen-1-ium-1,2-diolate results in decreased cell chemotaxis, in Hep G2 Cells (PMID 35985571)
- O(2)-(2,4-dinitrophenyl) 1-((4-ethoxycarbonyl)piperazin-1-yl)diazen-1-ium-1,2-diolate results in decreased cell chemotaxis, in Liver, Cell Line, Tumor (PMID 35985571)
- 1,2-Dihydroxybenzene-3,5-Disulfonic Acid Disodium Salt inhibits the reaction [O(2)-(2,4-dinitrophenyl) 1-((4-ethoxycarbonyl)piperazin-1-yl)diazen-1-ium-1,2-diolate results in decreased cell population proliferation], in Lung, Cell Line, Tumor (PMID 20962031)
- 2-phenyl-4,4,5,5-tetramethylimidazoline-1-oxyl-3-oxide inhibits the reaction [O(2)-(2,4-dinitrophenyl) 1-((4-ethoxycarbonyl)piperazin-1-yl)diazen-1-ium-1,2-diolate results in decreased cell population proliferation], in Liver, Cell Line, Tumor (PMID 14566972)
- Acetylcysteine inhibits the reaction [O(2)-(2,4-dinitrophenyl) 1-((4-ethoxycarbonyl)piperazin-1-yl)diazen-1-ium-1,2-diolate results in decreased cell population proliferation], in Lung, Cell Line, Tumor (PMID 20962031)
- Buthionine Sulfoximine promotes the reaction [O(2)-(2,4-dinitrophenyl) 1-((4-ethoxycarbonyl)piperazin-1-yl)diazen-1-ium-1,2-diolate affects cell population proliferation], in Lung, Cell Line, Tumor (PMID 20962031)
- Buthionine Sulfoximine promotes the reaction [O(2)-(2,4-dinitrophenyl) 1-((4-ethoxycarbonyl)piperazin-1-yl)diazen-1-ium-1,2-diolate results in decreased cell population proliferation], in Lung, Cell Line, Tumor (PMID 20962031)
- Glutathione inhibits the reaction [O(2)-(2,4-dinitrophenyl) 1-((4-ethoxycarbonyl)piperazin-1-yl)diazen-1-ium-1,2-diolate results in decreased cell population proliferation], in Liver, Cell Line, Tumor (PMID 14566972)
- O(2)-(2,4-dinitrophenyl) 1-((4-ethoxycarbonyl)piperazin-1-yl)diazen-1-ium-1,2-diolate affects cell population proliferation, in Lung, Cell Line, Tumor (PMID 20962031)
- O(2)-(2,4-dinitrophenyl) 1-((4-ethoxycarbonyl)piperazin-1-yl)diazen-1-ium-1,2-diolate analog results in decreased cell population proliferation, in Lung, Cell Line, Tumor (PMID 22003962)
- O(2)-(2,4-dinitrophenyl) 1-((4-ethoxycarbonyl)piperazin-1-yl)diazen-1-ium-1,2-diolate results in decreased cell population proliferation, in Lung, Cell Line, Tumor (PMID 20962031, 22003962)
- O(2)-(2,4-dinitrophenyl) 1-((4-ethoxycarbonyl)piperazin-1-yl)diazen-1-ium-1,2-diolate results in decreased cell population proliferation, in Liver, Cell Line, Tumor (PMID 14566972)
- pyrazolanthrone inhibits the reaction [O(2)-(2,4-dinitrophenyl) 1-((4-ethoxycarbonyl)piperazin-1-yl)diazen-1-ium-1,2-diolate results in decreased cell population proliferation], in Liver, Cell Line, Tumor (PMID 14566972)
- SB 203580 inhibits the reaction [O(2)-(2,4-dinitrophenyl) 1-((4-ethoxycarbonyl)piperazin-1-yl)diazen-1-ium-1,2-diolate results in decreased cell population proliferation], in Liver, Cell Line, Tumor (PMID 14566972)
- U 0126 inhibits the reaction [O(2)-(2,4-dinitrophenyl) 1-((4-ethoxycarbonyl)piperazin-1-yl)diazen-1-ium-1,2-diolate results in decreased cell population proliferation], in Liver, Cell Line, Tumor (PMID 14566972)
- Vitamin B 12 inhibits the reaction [O(2)-(2,4-dinitrophenyl) 1-((4-ethoxycarbonyl)piperazin-1-yl)diazen-1-ium-1,2-diolate results in decreased cell population proliferation], in Liver, Cell Line, Tumor (PMID 14566972)
- O(2)-(2,4-dinitrophenyl) 1-((4-ethoxycarbonyl)piperazin-1-yl)diazen-1-ium-1,2-diolate metabolite results in decreased cellular metabolic process, in HL-60 Cells (PMID 16821795)
- O(2)-(2,4-dinitrophenyl) 1-((4-ethoxycarbonyl)piperazin-1-yl)diazen-1-ium-1,2-diolate results in increased cellular response to DNA damage stimulus, in Lung, Cell Line, Tumor (PMID 20962031, 22003962)
- O(2)-(2,4-dinitrophenyl) 1-((4-ethoxycarbonyl)piperazin-1-yl)diazen-1-ium-1,2-diolate results in increased DNA catabolic process, endonucleolytic, in Liver, Cell Line, Tumor (PMID 14566972)
- O(2)-(2,4-dinitrophenyl) 1-((4-ethoxycarbonyl)piperazin-1-yl)diazen-1-ium-1,2-diolate results in decreased glutathione biosynthetic process, in Lung, Cell Line, Tumor (PMID 20962031)
- O(2)-(2,4-dinitrophenyl) 1-((4-ethoxycarbonyl)piperazin-1-yl)diazen-1-ium-1,2-diolate results in increased JUN kinase activity, in Liver, Cell Line, Tumor (PMID 14566972)
- [O(2)-(2,4-dinitrophenyl) 1-((4-ethoxycarbonyl)piperazin-1-yl)diazen-1-ium-1,2-diolate results in increased JUN kinase activity] which results in increased phosphorylation of JUN protein, in Liver, Cell Line, Tumor (PMID 14566972)
- pyrazolanthrone inhibits the reaction [O(2)-(2,4-dinitrophenyl) 1-((4-ethoxycarbonyl)piperazin-1-yl)diazen-1-ium-1,2-diolate results in increased JUN kinase activity], in Liver, Cell Line, Tumor (PMID 14566972)
- U 0126 inhibits the reaction [O(2)-(2,4-dinitrophenyl) 1-((4-ethoxycarbonyl)piperazin-1-yl)diazen-1-ium-1,2-diolate results in increased JUN kinase activity], in Liver, Cell Line, Tumor (PMID 14566972)
- O(2)-(2,4-dinitrophenyl) 1-((4-ethoxycarbonyl)piperazin-1-yl)diazen-1-ium-1,2-diolate results in increased MAP kinase activity, in Liver, Cell Line, Tumor (PMID 14566972)
- [O(2)-(2,4-dinitrophenyl) 1-((4-ethoxycarbonyl)piperazin-1-yl)diazen-1-ium-1,2-diolate results in increased MAP kinase activity] which results in increased phosphorylation of MAPK1 protein, in Liver, Cell Line, Tumor (PMID 14566972)
- [O(2)-(2,4-dinitrophenyl) 1-((4-ethoxycarbonyl)piperazin-1-yl)diazen-1-ium-1,2-diolate results in increased MAP kinase activity] which results in increased phosphorylation of MAPK3 protein, in Liver, Cell Line, Tumor (PMID 14566972)
- O(2)-(2,4-dinitrophenyl) 1-((4-ethoxycarbonyl)piperazin-1-yl)diazen-1-ium-1,2-diolate analog results in increased negative regulation of mitotic cell cycle, in Lung, Cell Line, Tumor (PMID 22003962)
- O(2)-(2,4-dinitrophenyl) 1-((4-ethoxycarbonyl)piperazin-1-yl)diazen-1-ium-1,2-diolate results in increased negative regulation of mitotic cell cycle, in Lung, Cell Line, Tumor (PMID 22003962)
- O(2)-(2,4-dinitrophenyl) 1-((4-ethoxycarbonyl)piperazin-1-yl)diazen-1-ium-1,2-diolate results in increased nitric oxide biosynthetic process, in Lung, Cell Line, Tumor (PMID 20962031)
- 2-phenyl-4,4,5,5-tetramethylimidazoline-1-oxyl-3-oxide inhibits the reaction [[O(2)-(2,4-dinitrophenyl) 1-((4-ethoxycarbonyl)piperazin-1-yl)diazen-1-ium-1,2-diolate affects nitric oxide metabolic process] which results in increased abundance of Nitric Oxide], in Liver, Cell Line, Tumor (PMID 14566972)
- O(2)-(2,4-dinitrophenyl) 1-((4-ethoxycarbonyl)piperazin-1-yl)diazen-1-ium-1,2-diolate affects nitric oxide metabolic process, in Liver, Cell Line, Tumor (PMID 14566972)
- [O(2)-(2,4-dinitrophenyl) 1-((4-ethoxycarbonyl)piperazin-1-yl)diazen-1-ium-1,2-diolate affects nitric oxide metabolic process] which results in increased abundance of Nitric Oxide, in Liver, Cell Line, Tumor (PMID 14566972)
- Vitamin B 12 inhibits the reaction [[O(2)-(2,4-dinitrophenyl) 1-((4-ethoxycarbonyl)piperazin-1-yl)diazen-1-ium-1,2-diolate affects nitric oxide metabolic process] which results in increased abundance of Nitric Oxide], in Liver, Cell Line, Tumor (PMID 14566972)
- O(2)-(2,4-dinitrophenyl) 1-((4-ethoxycarbonyl)piperazin-1-yl)diazen-1-ium-1,2-diolate affects regulation of mitochondrial membrane potential, in Lung, Cell Line, Tumor (PMID 20962031)
- O(2)-(2,4-dinitrophenyl) 1-((4-ethoxycarbonyl)piperazin-1-yl)diazen-1-ium-1,2-diolate results in increased release of cytochrome c from mitochondria, in Lung, Cell Line, Tumor (PMID 20962031)
- O(2)-(2,4-dinitrophenyl) 1-((4-ethoxycarbonyl)piperazin-1-yl)diazen-1-ium-1,2-diolate results in increased superoxide anion generation, in Lung, Cell Line, Tumor (PMID 20962031)
- 1,3-dihydroxy-4,4,5,5-tetramethyl-2-(4-carboxyphenyl)tetrahydroimidazole inhibits the reaction [O(2)-(2,4-dinitrophenyl) 1-((4-ethoxycarbonyl)piperazin-1-yl)diazen-1-ium-1,2-diolate results in decreased wound healing, spreading of cells], in Hep G2 Cells (PMID 35985571)
- 1,3-dihydroxy-4,4,5,5-tetramethyl-2-(4-carboxyphenyl)tetrahydroimidazole inhibits the reaction [O(2)-(2,4-dinitrophenyl) 1-((4-ethoxycarbonyl)piperazin-1-yl)diazen-1-ium-1,2-diolate results in decreased wound healing, spreading of cells], in Liver, Cell Line, Tumor (PMID 35985571)
- Lithium Chloride inhibits the reaction [O(2)-(2,4-dinitrophenyl) 1-((4-ethoxycarbonyl)piperazin-1-yl)diazen-1-ium-1,2-diolate results in decreased wound healing, spreading of cells], in Hep G2 Cells (PMID 35985571)
- Lithium Chloride inhibits the reaction [O(2)-(2,4-dinitrophenyl) 1-((4-ethoxycarbonyl)piperazin-1-yl)diazen-1-ium-1,2-diolate results in decreased wound healing, spreading of cells], in Liver, Cell Line, Tumor (PMID 35985571)
- O(2)-(2,4-dinitrophenyl) 1-((4-ethoxycarbonyl)piperazin-1-yl)diazen-1-ium-1,2-diolate results in decreased wound healing, spreading of cells, in Hep G2 Cells (PMID 35985571)
- O(2)-(2,4-dinitrophenyl) 1-((4-ethoxycarbonyl)piperazin-1-yl)diazen-1-ium-1,2-diolate results in decreased wound healing, spreading of cells, in Liver, Cell Line, Tumor (PMID 35985571)
